MNXR156525: Lipopolysaccharide with a short O-antigenconsisting of 15 repeat unitsgroup O:45 export

Reaction: Periplasmic lipopolysaccharide group O:45 with a short O antigen polysaccharide (MNXM1092139) [side 1] = Periplasmic lipopolysaccharide group O:45 with a short O antigen polysaccharide (MNXM1092139) [side 2]
Mass and charge balanced. Transport between compartments.
Compounds:
- Periplasmic lipopolysaccharide group O:45 with a short O antigen polysaccharide (MNXM1092139; biggM:LPS45_ST)

The same reaction in each source database:
- BiGG EX_LPS45_ST_e (Lipopolysaccharide with a short O-antigenconsisting of 15 repeat unitsgroup O:45 export): Periplasmic lipopolysaccharide group O:45 with a short O antigen polysaccharide [model boundary] = Periplasmic lipopolysaccharide group O:45 with a short O antigen polysaccharide [extracellular]
- BiGG LPS45TST (Lipopolysaccharide with a short O-antigen consisting of 15 repeat units group O:45 lpt translocase via ATP binding cassette): Periplasmic lipopolysaccharide group O:45 with a short O antigen polysaccharide [extracellular] = Periplasmic lipopolysaccharide group O:45 with a short O antigen polysaccharide [periplasm]
